Pyrimidodiazepine (cpd01690) in ModelSEED biochemistry

formula C9H11N5O2, charge 0, mass 221.0; SMILES CC(=O)C1=Nc2c(nc(N)[nH]c2=O)NCC1; InChIKey XEAAIJWYCBLWNK-UHFFFAOYSA-N

Synonyms: 2-Amino-4-oxo-6-acetyl-7,8-dihydro-3H,9H-pyrimidodiazepine; 2-Amino-6-acetyl-3,7,8,9-tetrahydro-3H-pyrimido[4,5-b][1,4]diazepin-4-one; 2-amino-4-oxo-6-acetyl-7,8-dihydro-3H,9H-pyrimido[4,5-b]-[1,4]diazepine; 2-amino-6-acetyl-3,7,8,9-tetrahydro-3H-pyrimido[4,5-b][1,4]diazepin-4-one; 6-Acetyldihydrohomopterin; 6-Acetylhomopterin; 6-acetyl-2-amino-3,7,8,9-tetrahydropyrimido[4,5-b][1,4]diazepin-4-one; PDA

KEGG C02587; MetaCyc A-PYRIMIDODIAZEPINE; ChEBI 27714

Consumed in:
- H2O + Oxidized glutathione + Pyrimidodiazepine <=> 2 GSH + 6-Pyruvoyltetrahydropterin (rxn02800, EC 1.5.4.1)
- Pyrimidodiazepine + 7,8-dihydropterin <=> H2O + drosopterin (rxn41599)
- H+ + Pyrimidodiazepine + 7,8-dihydrolumazine <=> H2O + aurodrosopterin (rxn43892)